Pathway: gluconeogenesis
Organism: Xanthomonas oryzae pv. oryzae (strain KACC10331 / KXO85)

Class: Carbohydrate biosynthesis

Member: Fructose-1,6-bisphosphatase class 1, gene fbp (XOO0015), UniProt Q5H701, EC 3.1.3.11
  beta-D-fructose 1,6-bisphosphate + H2O = beta-D-fructose 6-phosphate + phosphate [RHEA:11064]
  Cofactors: Mg(2+)
  Location: Cytoplasm
  Evidence for the pathway: by sequence model
Member: Glucose-6-phosphate isomerase, gene pgi (XOO2360), UniProt Q5H0A7, EC 5.3.1.9
  alpha-D-glucose 6-phosphate = beta-D-fructose 6-phosphate [RHEA:11816]
  Location: Cytoplasm
  Evidence for the pathway: by sequence model
